EC 5.1.3.B1: galactose 1-epimerase (BRENDA)
Reaction: alpha-D-galactose = beta-D-galactose
Class: Isomerases > Racemases and epimerases > Acting on carbohydrates and derivatives
Synonyms: aldose 1-epimerase, Gal10p, galactomutarotase, galactose mutarotase, galactose mutarotase/UDP-galactose 4-epimerase protein, GalM, Mutarotase, YeaD